Protein phosphatases in pancreatic islets
Protein phosphatases in pancreatic islets. Henrik Ortsäter, et al. J Endocrinol. ;221(3):R121-R144. PMC4038671, F5

Glucose, the β-cell’s main stimulus, is taken up across the plasma membrane by the facilitative glucose transporter GLUT-2. The sugar is further metabolized in the glycolytic pathway and TCA cycle to yield coupling factors suppressing PP activity, thereby activating influx of Ca2+ that sets in motion the exocytotic release of insulin. The ATP generated during glucose catabolism also serves to close K+ channels, causing depolarization, and as a substrate for cAMP formation. Receptor-operated, G protein-coupled signaling pathways through phospholipase C-protein kinase C and adenylyl cyclase are also depicted. See text for details. AC, adenylyl cyclase; ATP, adenosine trisphosphate; cAMP, cyclic AMP; DAG, diacylglycerol; ER, endoplasmic reticulum; G, GTP-binding protein; Gln, glutamine; Glu, glutamate; GLUT-2, glucose transporter 2; GTP, guanosine trisphosphate; InsP3, inositol trisphosphate; InsP6, inositol hexakisphosphate; KATP, ATP-dependent K+ channel; OA, okadaic acid; PIP2, phosphatidylinositol bisphosphate; PKC, protein kinase C; PLC, phospholipase C; PP, protein phosphatase; R, receptor; TPA, 12-O-tetradecanoyl phorbolacetate; VGCC, voltage-gated Ca2+ channel.
